Compound: 3-Isopropyl-3-butenoic acid
KEGG compound C11950
Also called: 3-Isopropylbut-3-enoic acid

Properties:
- Formula: C7H12O2
- Exact mass: 128.0837
- Mol weight: 128.17

Reactions:
- 3-Isopropylbut-3-enoyl-CoA + H2O <=> 3-Isopropyl-3-butenoic acid + CoA (R06415, EC 3.1.2.-)

Pathways:
- Pinene, camphor and geraniol degradation (map00907)

Classification:
- Lipids > FA  Fatty acyls > FA01 Fatty Acids and Conjugates > FA0102 Branched fatty acids

Cross-references:
- CAS: 65860-53-9
- PubChem: 14111
- ChEBI: 20092
- LIPIDMAPS: LMFA01020123
- J-GLOBAL: J1.476.933A
